The Outer Membrane Porin, Triplin (Triplin) Family (TC 9.C.20)

Transporter Classification Database family. Class 9: Incompletely Characterized Transport Systems; subclass 9.C: Functionally characterized transporters lacking identified sequences.

The Outer Membrane Porin, Triplin (Triplin) Family The outer membranes of Gram-negative bacteria contain a variety of pore-forming structures collectively referred to as porins. Some of these are voltage dependent, but weakly so, closing at high voltages. Triplin, a novel bacterial pore-former, is a three-pore structure, highly voltage dependent, with a complex gating process (Colombini et al. 2023). The three pores close sequentially: pore 1 at positive potentials, 2 at negative and 3 at positive. A positive domain containing 14 positive charges (the voltage sensor) translocates through the membrane during the closing process, and the translocation is proposed to take place by the domain entering the pore and thus blocking it, resulting in the closed conformation. This mechanism of pore closure is supported by kinetic measurements that show that in the closing process the voltage sensor travels through most of the transmembrane voltage before reaching the energy barrier. Voltage-dependent blockage of the pores by polyarginine, but not by a 500-fold higher concentrations of polylysine, is consistent with the model of pore closure, with the sensor consisting mainly of arginine residues, and with the presence, in each pore, of a complementary surface that serves as a binding site for the sensor (Colombini et al. 2023). Dr. Colombini, the corresponding author, says the protein has not yet been isolated, so a sequence is not available. [If so, how can he know that 14 positive residues comprise the voltage sensor?]